Reaction: C00010_biomass (MNXM496834) = CoA (MNXM727276)
Not balanced or not checked.
Compounds:
- C00010_biomass (MNXM496834; seedM:cpd29940)
- CoA (MNXM727276; chebi:57287), C21H32N7O16P3S, charge -4, SMILES CC(C)(COP(=O)([O-])OP(=O)([O-])OC[C@H]1O[C@@H](N2C=NC3=C2N=CN=C3N)[C@H](O)[C@@H]1OP(=O)([O-])[O-])[C@@H](O)C(=O)NCCC(=O)NCCS

The same reaction in each source database:
- ModelSEED: CoA = C00010_biomass

Names: V0008

Source identifiers: ModelSEED rxn31744
MetaNetX MNXR180048
